Ortholog: meromycolic acid (3R)-3-hydroxyacyl-[acyl-carrier protein] dehydratase HadA
KEGG ortholog K27071
Symbol: hadA
EC: 4.2.1.-

## Reactions catalysed
  Long-chain (3R)-3-hydroxyacyl-[acyl-carrier protein] <=> Long-chain trans-2-enoyl-[acyl-carrier protein] + H2O (R13260)
  Very-long-chain (3R)-3-hydroxyacyl-[acyl-carrier protein] <=> Very-long-chain trans-2-enoyl-[acyl-carrier protein] + H2O (R13264)
  Ultra-long-chain mono-unsaturated (3R)-3-hydroxyacyl-[acyl-carrier protein] <=> Ultra-long-chain mono-unsaturated trans-2-enoyl-[acyl-carrier protein] + H2O (R13268)

## Pathways
  Mycolic acid biosynthesis (map00074)
  Metabolic pathways (map01100)
  Biosynthesis of secondary metabolites (map01110)

## Modules
  Meromycolic acid biosynthesis, initiation and elongation FAS II (KasA) (M00885)
  Meromycolic acid biosynthesis, initiation and elongation FAS II (KasA and KasB) (M00886)

## Functional classification
  KEGG Orthology (KO) > Brite Hierarchies > Protein families: metabolism > Lipid biosynthesis proteins
  Lipid biosynthesis proteins > Fatty acid synthase > Component type

## Genes in model organisms
  Mycobacterium tuberculosis H37Rv: hadA

## References
  Sacco E et al. The missing piece of the type II fatty acid synthase system from Mycobacterium tuberculosis. Proc Natl Acad Sci U S A 104:14628-33 (2007) PMID:17804795
